PI3K pathway in human disease
The PI3K pathway in human disease. David A. Fruman, et al. Cell. ;170(4):605-635. PMC5726441, F2

The processes inhibited by different classes of mTOR inhibitor are shown. First generation rapalogs are partial inhibitors of mTORC1 that inhibit phosphorylation of S6Ks more than 4E-BP1. Second generation TORKi fully inhibit mTORC1 and mTORC2. Third generation RapaLinks fully but selectively inhibit mTORC1, and also overcome single resistance mutations to rapalogs and TORKi.
